Curated chemical-gene interactions, Comparative Toxicogenomics Database
Organism: Gallus gallus

The compound results in increased expression of mRNA:
- CYP19A1, ESR1, ESR2, STAR (PMID 27832956)

The compound affects the expression of mRNA:
- HSD3B1 (PMID 27832956)

Interactions in context:
- the compound promotes the reaction [LHB protein results in increased expression of CYP19A1 mRNA] (PMID 27832956)
- the compound inhibits the reaction [LHB protein results in increased expression of ESR1 mRNA] (PMID 27832956)
- the compound inhibits the reaction [LHB protein results in increased expression of HSD3B1 mRNA] (PMID 27832956)
- the compound promotes the reaction [LHB protein results in increased secretion of Estradiol] (PMID 27832956)
- the compound promotes the reaction [LHB protein results in increased secretion of Testosterone] (PMID 27832956)

Effects on cell and tissue processes:
- the compound results in increased positive regulation of estradiol secretion, in Ovarian Follicle (PMID 27832956)
- the compound results in increased positive regulation of testosterone secretion, in Ovarian Follicle (PMID 27832956)

Compound: 2,4,5,2',4',5'-hexachlorobiphenyl (MeSH C014024)
